Organisms with evidence: Comamonas sp. JS765, Cupriavidus sp. PS12, Pseudomonas sp. NCIB9816-4, Pseudomonas sp. C5pp, Pseudomonas putida, Pseudomonas reinekei, Antirrhinum majus, Arabidopsis thaliana, Homo sapiens, Saccharomyces cerevisiae, Streptomyces anulatus, Cupriavidus metallidurans CH34, Mus musculus, Rattus norvegicus, Pseudomonas fluorescens, Burkholderia cepacia, Acinetobacter, Pseudomonas sp. CBS3, Marinomonas mediterranea MMB-1, Hormoscilla spongeliae SP12, Acinetobacter baylyi ADP1, Gluconobacter oxydans, Methanococcus maripaludis, Amycolatopsis methanolica, Corynebacterium glutamicum R, Escherichia coli str. K-12 substr. MG1655, Bacillus subtilis, Bacillus anthracis, Neurospora crassa, Paenibacillus sp. JJ-1b, Comamonas testosteroni CNB-1, Pseudomonas sp. AP3, Pseudomonas putida F1, Ralstonia pickettii, Bordetella sp. 10d, Pseudomonas sp. CF600, Clostridium acetobutylicum ATCC 824, Salmonella enterica subsp. enterica serovar Typhimurium str. LT2, Chlamydomonas reinhardtii, Bilophila wadsworthia
Source: MetaCyc
The source copy stores no step order; order and directions below are inferred from shared metabolites.

Reactions in order:
1. H+ + naphthalene + oxygen + NADH => (1R,2S)-1,2-dihydronaphthalene-1,2-diol + NAD+ (EC 1.14.12.12)
   enzyme: naphthalene 1,2-dioxygenase [Comamonas sp. JS765], encoded by nbzAb (Q8RTL5) + nbzAd (Q8RTL3) + nbzAc (Q8RTL4); cofactors: a Rieske [2Fe-2S] iron-sulfur cluster, FAD
   enzyme: naphthalene dioxygenase [Cupriavidus sp. PS12], encoded by tecA2 (O24677) + tecA1 (O24676) + tecA3 (O24678) + tecA4 (O24679)
   enzyme: naphthalene 1,2-dioxygenase [Pseudomonas sp. NCIB9816-4], encoded by ndoA (P0A185) + ndoC (P0A112) + ndoB (P0A110) + ndoR (Q52126); cofactors: a [2Fe-2S] iron-sulfur cluster, FAD
   enzyme: naphthalene 1,2-dioxygenase [Comamonas sp. JS765], encoded by nbzAa
   enzyme: naphthalene 1,2-dioxygenase [Pseudomonas sp. NCIB9816-4], encoded by nahAa, nahAb, nahAc, nahAd
2. (1R,2S)-1,2-dihydronaphthalene-1,2-diol + NAD+ => naphthalene-1,2-diol + NADH + H+ (EC 1.3.1.29)
   enzyme: cis-1,2-dihydro-1,2-dihydroxynaphthalene-1, 2-dehydrogenase, encoded by nahB (Q9R9Y8); inhibited by p-chloromercuribenzoate, EDTA, 8-hydroxyquinoline, 2,2'-dipyridyl
3. naphthalene-1,2-diol + oxygen => H+ + 2-hydroxychromene-2-carboxylate (EC 1.13.11.56)
   enzyme: 1,2-dihydroxynaphthalene dioxygenase [Pseudomonas sp. NCIB9816-4], encoded by nahC (Q7B7H7); inhibited by o-phenanthroline, Hg2+, Cu2+, bathophenanthroline sulfonate, 2,2'-dipyridyl, 4-methylcatechol (competitive), 8-hydroxyquinoline, 1,2-naphthoquinone (allosteric), 3-methylcatechol (competitive), Co2+, Fe3+
   enzyme: 1,2-dihydroxynaphthalene dioxygenase [Pseudomonas sp. C5pp], encoded by nahC
4. 2-hydroxychromene-2-carboxylate <=> trans-O-hydroxybenzylidenepyruvate (EC 5.99.1.4)
   enzyme: 2-hydroxychromene-2-carboxylate isomerase [Pseudomonas sp. NCIB9816-4], encoded by nahD (Q51948); cofactors: glutathione
   enzyme: 2-hydroxychromene-2-carboxylate isomerase [Pseudomonas sp. C5pp], encoded by nahD
5. trans-O-hydroxybenzylidenepyruvate + H2O => salicylaldehyde + pyruvate (EC 4.1.2.45)
   enzyme: trans-o-hydroxybenzylidenepyruvate hydratase-aldolase [Pseudomonas sp. NCIB9816-4], encoded by nahE (P0A144)
   enzyme: trans-o-hydroxybenzylidenepyruvate hydratase-aldolase [Pseudomonas sp. C5pp], encoded by nahE
6. salicylaldehyde + NAD+ + H2O => salicylate + NADH + 2 H+ (EC 1.2.1.65)
   enzyme: salicylaldehyde dehydrogenase [Pseudomonas sp. NCIB9816-4], encoded by nahF (P0A391)
   enzyme: salicylaldehyde dehydrogenase [Pseudomonas sp. C5pp], encoded by nahF
7. 2 H+ + salicylate + oxygen + NADH => catechol + CO2 + H2O + NAD+ (EC 1.14.13.1)
   enzyme: salicylate monooxygenase, gene not recorded
   enzyme: salicylate hydroxylase, encoded by nahW (Q9ZI64)
   enzyme: salicylate hydroxylase [Pseudomonas putida], encoded by nahG (P23262); cofactors: FAD
   enzyme: salicylate 1-hydroxylase [Pseudomonas reinekei], encoded by salA (Q0VH44)
8. (R)-mandelate => (S)-mandelate (EC 5.1.2.2)
   enzyme: mandelate racemase [Pseudomonas putida], encoded by mdlA (P11444); inhibited by alpha-phenylglycidate (allosteric)
9. (S)-mandelate + an oxidized unknown electron carrier => phenylglyoxylate + a reduced unknown electron carrier (EC 1.1.99.31)
   enzyme: (S)-2-hydroxy-2-phenylacetate:acceptor 2-oxidoreductase [Pseudomonas putida], encoded by mdlB (P20932); cofactors: FMN; located in membrane
10. phenylglyoxylate + H+ => benzaldehyde + CO2 (EC 4.1.1.7)
   enzyme: benzoylformate carboxy-lyase [Pseudomonas putida], encoded by mdlC (P20906)
11. benzaldehyde + H2O + NAD+ <=> benzoate + NADH + 2 H+ (EC 1.2.1.28)
   enzyme: benzaldehyde dehydrogenase, gene not recorded; inhibited by Cu2+
   enzyme: benzaldehyde dehydrogenase [Pseudomonas putida], encoded by ntnC (O52642), xylC (P43503)
   enzyme: benzaldehyde dehydrogenase, gene not recorded; inhibited by benzaldehyde
   enzyme: 4-hydroxybenzaldehyde dehydrogenase [Antirrhinum majus], encoded by BALDH
   enzyme: 4-hydroxybenzaldehyde dehydrogenase [Arabidopsis thaliana], encoded by AAO4
12. benzaldehyde + H2O + NADP+ => benzoate + NADPH + 2 H+ (EC 1.2.1.7)
   enzyme: NADP+-benzaldehyde dehydrogenase [Pseudomonas putida], encoded by mdlD (Q84DC3)
   follows step 10
13. benzoate + NADH + H+ + oxygen => 3,5-cyclohexadiene-1,2-diol-1-carboxylate + NAD+ (EC 1.14.12.10)
   enzyme: benzoate 1,2-dioxygenase [Pseudomonas putida], encoded by xylY (P23100) + xylX (P23099) + xylZ (P23101)
   enzyme: benzoate,NADH:oxygen oxidoreductase (1,2-hydroxylating), gene not recorded (protein benzoate 1,2-dioxygenase hydroxylase β subunit + benzoate 1,2-dioxygenase hydroxylase α subunit + benzoate 1,2-dioxygenase electron transfer subunit); cofactors: a [2Fe-2S] iron-sulfur cluster, FAD
   enzyme: benzoate,NADH:oxygen oxidoreductase (1,2-hydroxylating), encoded by benC, benA, benB
   follows step 11
14. 3,5-cyclohexadiene-1,2-diol-1-carboxylate + NAD+ => catechol + CO2 + NADH (EC 1.3.1.25)
   enzyme: 1,6-dihydroxycyclohexa-2,4-diene-1-carboxylate dehydrogenase [Pseudomonas putida], encoded by xylL (P23102)
   enzyme: 1,2-dihyroxy-3,5-cyclohexadiene-1-carboxylate dehydrogenase [Pseudomonas putida], encoded by xylL (P23102)
   enzyme: (1R,6S)-1,6-dihydroxycyclohexa-2,4-diene-1-carboxylate:NAD+ oxidoreductase (decarboxylating), encoded by benD (Q0KAB0)
15. L-tryptophan + oxygen => N-Formyl-L-kynurenine (EC 1.13.11.11, 1.13.11.52)
   enzyme: L-tryptophan 2,3-dioxygenase [Homo sapiens], encoded by IDO1 (P14902); cofactors: heme b
   enzyme: tryptophan 2,3-dioxygenase [Homo sapiens], encoded by TDO2 (P48775); cofactors: heme b
   enzyme: tryptophan 2,3-dioxygenase [Saccharomyces cerevisiae], encoded by BNA2 (YJR078W)
   enzyme: tryptophan 2,3-dioxygenase [Streptomyces anulatus], encoded by acmG (D6R243)
   enzyme: tryptophan 2,3-dioxygenase [Cupriavidus metallidurans], encoded by kynA; located in cytosol
16. N-Formyl-L-kynurenine + H2O => L-kynurenine + formate + H+ (EC 3.5.1.9)
   enzyme: kynurenine formamidase, gene not recorded (protein kynurenine formamidase I); inhibited by dithionite, sulfite, Ag+, arsenate, fluoride, Zn2+, Cu2+, Hg2+
   enzyme: kynurenine formamidase [Mus musculus], encoded by Afmid (Q8K4H1)
   enzyme: kynurenine formamidase, gene not recorded (protein kynurenine formamidase II); inhibited by sulfite, Cu2+, Zn2+, Hg2+, Ag+, fluoride, dithionite, arsenate
   enzyme: kynurenine formamidase [Streptomyces anulatus], encoded by acmF (D6R242)
   enzyme: arylformamidase [Saccharomyces cerevisiae], encoded by BNA3 (YJL060W)
   enzyme: kynurenine formamidase, gene not recorded; inhibited by EDTA
   enzyme: arylformamidase [Cupriavidus metallidurans], encoded by kynB; located in cytosol
17. L-kynurenine + H2O => anthranilate + L-alanine + H+ (EC 3.7.1.3)
   enzyme: kynurenine hydrolase [Rattus norvegicus], encoded by Kynu (P70712); cofactors: pyridoxal 5'-phosphate
   enzyme: kynureninase [Pseudomonas fluorescens], encoded by kyn (P83788); cofactors: pyridoxal 5'-phosphate
   enzyme: kynureninase [Homo sapiens], encoded by KYNU (Q16719)
18. anthranilate + oxygen + NAD(P)H + 3 H+ => catechol + CO2 + ammonium + NAD(P)+ (EC 1.14.12.1)
   enzyme: anthranilate dioxygenase [Burkholderia cepacia], encoded by andAa (Q84BZ0) + andAb (Q84BZ1) + andAd (Q84BZ2) + andAc (Q84BZ3); cofactors: a Rieske [2Fe-2S] iron-sulfur cluster
   enzyme: anthranilate dioxygenase [Acinetobacter], encoded by antB (ACIAD2670) + antA (ACIAD2669) + antC (ACIAD2671); cofactors: FAD, Fe2+, an iron-sulfur cluster
   enzyme: anthranilate dioxygenase, gene not recorded
19. catechol + oxygen => (2Z,4E)-2-hydroxy-6-oxohexa-2,4-dienoate + H+ (EC 1.13.11.2)
   enzyme: catechol dioxygenase, gene not recorded
   enzyme: catechol 2,3-dioxygenase, gene not recorded
   enzyme: catechol 2,3-dioxygenase [Pseudomonas putida], encoded by xylE (P06622); cofactors: Fe2+
   follows step 7, 14
20. (R)-4-hydroxymandelate => (S)-4-hydroxymandelate (EC 5.1.2.2)
   enzyme: (S)-4-hydroxymandelate racemase [Pseudomonas putida], encoded by mdlA (P11444)
   enzyme: mandelate racemase, gene not recorded; activated by Ni2+, Mn2+, Co2+, Mg2+; inhibited by diphosphate, EDTA, fluoride, phosphate
   enzyme: hydroxymandelate racemase [Pseudomonas fluorescens], encoded by mdlA
21. (S)-4-hydroxymandelate + an electron-transfer quinone => 2-(4-hydroxyphenyl)-2-oxoacetate + an electron-transfer quinol (EC 1.1.5.-)
   enzyme: (S)-2-hydroxy-2-(4-hydroxyphenyl)acetate:acceptor 2-oxidoreductase [Pseudomonas putida], encoded by mdlB (P20932); cofactors: FMN; located in membrane
   enzyme: (S)-mandelate dehydrogenase, gene not recorded
   enzyme: (S)-mandelate dehydrogenase [Pseudomonas fluorescens], encoded by mdlB
22. H+ + 2-(4-hydroxyphenyl)-2-oxoacetate => 4-hydroxybenzaldehyde + CO2 (EC 4.1.1.7)
   enzyme: p-hydroxybenzoylformate carboxy-lyase [Pseudomonas putida], encoded by mdlC (P20906)
   enzyme: benzoylformate decarboxylase, gene not recorded
23. 4-hydroxybenzaldehyde + NAD+ + H2O => 4-hydroxybenzoate + NADH + 2 H+ (EC 1.2.1.64)
   enzyme: 4-hydroxybenzoate dehydrogenase, gene not recorded
   enzyme: 4-hydroxybenzaldehyde dehydrogenase [Saccharomyces cerevisiae], encoded by HFD1 (YMR110C); located in mitochondrial outer membrane, endosome membrane, endosome, mitochondrion
   enzyme: NAD+-4-hydroxybenzaldehyde dehydrogenase, gene not recorded
   enzyme: 4-hydroxybenzaldehyde dehydrogenase, gene not recorded
24. 4-hydroxybenzaldehyde + NADP+ + H2O => 4-hydroxybenzoate + NADPH + 2 H+ (EC 1.2.1.96)
   enzyme: NADP+-4-hydroxybenzaldehyde dehydrogenase [Pseudomonas putida], encoded by mdlD (Q84DC3)
   enzyme: 4-hydroxybenzaldehyde dehydrogenase [Pseudomonas putida], encoded by pchA (Q59702)
   follows step 22
25. 4-hydroxybenzoate + oxygen + NADPH + H+ => protocatechuate + H2O + NADP+ (EC 1.14.13.2)
   enzyme: 4-hydroxybenzoate hydroxylase [Pseudomonas sp. CBS3], encoded by pobA (A5JTM8)
   enzyme: p-hydroxybenzoate hydroxylase [Pseudomonas putida], encoded by pobA (Q9R9T1); cofactors: FAD; inhibited by 4-fluorobenzoate (noncompetitive), 4-aminobenzoate (noncompetitive), protocatechuate (noncompetitive), salicylate (noncompetitive), iodoacetate, p-hydroxymercuribenzoate, 3-hydroxybenzoate (noncompetitive), benzoate (noncompetitive)
   enzyme: 4-hydroxybenzoate 3-monooxygenase [Marinomonas mediterranea MMB-1], encoded by pobA (F2JUE7)
   enzyme: 4-hydroxybenzoate 3-monooxygenase [Hormoscilla spongeliae SP12], encoded by bmp12 (A0A1S6M1N0)
   enzyme: p-hydroxybenzoate hydroxylase [Pseudomonas fluorescens], encoded by pobA (P00438); cofactors: FAD; inhibited by 4-hydroxybenzaldehyde (competitive), 4-coumarate (competitive), chloride, iodide, 4-aminobenzoate (competitive)
   follows step 23
26. L-quinate + a quinone => 3-dehydroquinate + a quinol (EC 1.1.5.8)
   enzyme: quinate dehydrogenase [Acinetobacter sp. ADP1], encoded by quiA (ACIAD1716); cofactors: pyrroloquinoline quinone; located in membrane
   enzyme: quinate dehydrogenase, gene not recorded
27. 3-dehydroquinate <=> H2O + 3-dehydroshikimate (EC 4.2.1.10)
   enzyme: dehydroquinate dehydratase [Gluconobacter oxydans], encoded by GOX0437 (Q5FTS6)
   enzyme: 3-dehydroquinate dehydratase [Methanococcus maripaludis], encoded by aroD (MMP1394)
   enzyme: 3-dehydroquinate dehydratase [Saccharomyces cerevisiae], encoded by ARO1 (YDR127W); located in cytosol
   enzyme: dehydroquinate dehydratase [Acinetobacter sp. ADP1], encoded by quiB (ACIAD1713)
   enzyme: dehydroquinate dehydratase [Arabidopsis thaliana], encoded by AT3G06350 (At3g06350); located in chloroplast, chloroplast stroma
   enzyme: 3-dehydroquinate dehydratase [Amycolatopsis methanolica], encoded by aroQ (P46380)
   enzyme: 3-dehydroquinate dehydratase, gene not recorded (protein AroC)
   enzyme: 3-dehydroquinate dehydratase [Corynebacterium glutamicum], encoded by qsuC (cgR_0494)
   enzyme: 3-dehydroquinate dehydratase [Escherichia coli], encoded by aroD (b1693); inhibited by succinate (competitive), diethylpyrocarbonate, acetate (competitive), sodium tetrahydridoborate, chloride (competitive), 3-dehydroquinate; located in cytosol
   enzyme: 3-dehydroquinate dehydratase [Bacillus subtilis], encoded by aroC
28. shikimate + a quinone => 3-dehydroshikimate + a quinol (EC 1.1.5.8)
   enzyme: shikimate dehydrogenase [Acinetobacter sp. ADP1], encoded by quiA (ACIAD1716); cofactors: pyrroloquinoline quinone; located in membrane
   enzyme: shikimate dehydrogenase, gene not recorded (protein quinate-shikimate dehydrogenase)
   enzyme: shikimate dehydrogenase [Acinetobacter], encoded by quiA; located in membrane
29. 3-dehydroshikimate => protocatechuate + H2O (EC 4.2.1.118)
   enzyme: 3-dehydroshikimate dehydratase [Bacillus anthracis], encoded by asbF (BA_1986); cofactors: Mn2+; inhibited by Zn2+
   enzyme: dehydroshikimate dehydratase [Corynebacterium glutamicum], encoded by qsuB (A4QB63)
   enzyme: dehydroshikimate dehydratase [Acinetobacter sp. ADP1], encoded by quiC (ACIAD1714)
   enzyme: dehydroshikimate dehydratase, gene not recorded
   enzyme: 3-dehydroshikimate dehydratase [Neurospora crassa], encoded by qa-4 (NCU06024); cofactors: Mg2+
   follows step 27
30. protocatechuate + oxygen => (2Z,4Z)-2-hydroxy-5-carboxymuconate-6-semialdehyde + H+ (EC 1.13.11.-)
   enzyme: protocatechuate 2,3-dioxygenase [Paenibacillus sp. JJ-1b], encoded by praA (C4TP01); cofactors: Fe2+; inhibited by EDTA, nitrilotriacetate
   follows step 25
31. (2Z,4Z)-2-hydroxy-5-carboxymuconate-6-semialdehyde + H+ => (2Z,4E)-2-hydroxy-6-oxohexa-2,4-dienoate + CO2 (spontaneous)
   enzyme: 5-carboxy-2-hydroxymuconate-6-semialdehyde decarboxylase [Paenibacillus sp. JJ-1b], encoded by praH (C4TP08)
32. (2Z,4E)-2-hydroxy-6-oxohexa-2,4-dienoate + H2O + NAD+ => (2Z,4E)-2-hydroxyhexa-2,4-dienedioate + NADH + 2 H+ (EC 1.2.1.85)
   enzyme: 2-hydroxymuconate 6-semialdehyde dehydrogenase, gene not recorded; inhibited by Zn2+, Hg2+, Cu2+, p-chloromercuribenzoate, N-ethylmaleimide, iodoacetate
   enzyme: 2-hydroxymuconate semialdehyde dehydrogenase [Pseudomonas putida], encoded by xylG (P23105)
   enzyme: 2-hydroxymuconate-6-semialdehyde dehydrogenase [Paenibacillus sp. JJ-1b], encoded by praB (C4TP02)
   follows step 19
33. (2Z,4E)-2-hydroxyhexa-2,4-dienedioate <=> (3E)-2-oxohex-3-enedioate (EC 5.3.2.6)
   enzyme: 4-oxalocrotonate tautomerase [Paenibacillus sp. JJ-1b], encoded by praC (C4TP07)
   enzyme: 2-hydroxymuconate tautomerase [Comamonas testosteroni], encoded by cnbG (Q38M36)
   enzyme: 2-hydroxymuconate tautomerase [Pseudomonas putida], encoded by xylH (Q01468)
   enzyme: 4-oxalocrotonate tautomerase, gene not recorded (protein 4-oxalocrotonate tautomerase subunit); inhibited by tiron, 2-oxopent-4-enoate, p-chloromercuribenzoate, iodoacetate, 2-oxovalerate, Zn2+, Mg2+, oxaloacetate, Ca2+, Mn2+, K+
34. (3E)-2-oxohex-3-enedioate + H+ => (2Z)-2-hydroxypenta-2,4-dienoate + CO2 (EC 4.1.1.77)
   enzyme: 2-oxo-3-hexenedioate decarboxylase [Comamonas testosteroni], encoded by cnbF (Q38M37)
   enzyme: 2-oxo-3-hexenedioate decarboxylase [Pseudomonas putida], encoded by xylI (P49155)
   enzyme: 2-oxo-3-hexenedioate decarboxylase, gene not recorded; cofactors: Mg2+; inhibited by Fe2+, Mn2+, tiron, N-ethylmaleimide, iodoacetate, ferricyanide, p-chloromercuribenzoate, Co2+
   enzyme: 2-oxo-3-hexenedioate decarboxylase [Paenibacillus sp. JJ-1b], encoded by praD (C4TP06)
   enzyme: 2-oxo-3-hexenedioate decarboxylase [Pseudomonas fluorescens], encoded by nbaG (Q83V28)
   enzyme: 2-oxo-3-hexenedioate decarboxylase [Pseudomonas sp. AP3], encoded by amnE (Q9KWS3); cofactors: Mg2+, Mn2+; inhibited by Ag+, Fe2+, Fe3+, Cu2+
35. (2Z,4E)-2-hydroxy-6-oxohexa-2,4-dienoate + H2O => (2Z)-2-hydroxypenta-2,4-dienoate + formate + H+ (EC 3.7.1.9)
   enzyme: 2-hydroxymuconic semialdehyde hydrolase [Pseudomonas putida], encoded by xylF (P23106)
   follows step 19, 31
36. toluene + oxygen + NADH + H+ => (1S,2R)-3-methylcyclohexa-3,5-diene-1,2-diol + NAD+ (EC 1.14.12.11)
   enzyme: toluene 1,2-dioxygenase [Pseudomonas putida], encoded by todA (Pput_2878) + todB (Pput_2879); cofactors: FAD; inhibited by p-chloromercuribenzoate
   enzyme: toluene 1,2-dioxygenase [Pseudomonas putida], encoded by todC1, todC2
37. NAD+ + (1S,2R)-3-methylcyclohexa-3,5-diene-1,2-diol => H+ + NADH + 3-methylcatechol (EC 1.3.1.19)
   enzyme: cis-toluene dihydrodiol dehydrogenase [Pseudomonas putida], encoded by todD (Pput_2877)
38. 3-methylcatechol + oxygen => (2Z,4E)-2-hydroxy-6-oxohepta-2,4-dienoate + H+ (EC 1.13.11.2)
   enzyme: catechol 2,3-dioxygenase [Ralstonia pickettii], encoded by tbuE (Q59220)
   enzyme: 3-methylcatechol 2,3-dioxygenase [Pseudomonas putida], encoded by todE (Pput_2876)
   enzyme: catechol 2,3-dioxygenase, gene not recorded
   enzyme: 3-methylcatechol 2,3-dioxygenase, gene not recorded
   enzyme: Methylcatechol 2,3-dioxygenase [Burkholderia cepacia], encoded by tomB
39. (2Z,4E)-2-hydroxy-6-oxohepta-2,4-dienoate + H2O => (2Z)-2-hydroxypenta-2,4-dienoate + H+ + acetate (EC 3.7.1.25)
   enzyme: 2-hydroxy-6-oxohepta-2,4-dienoate hydrolase, gene not recorded (protein 2-hydroxy-6-oxohepta-2,4-dienoate hydrolase subunit)
   enzyme: 2-hydroxy-6-oxohepta-2,4-dienoate hydrolase [Pseudomonas putida], encoded by todF (Pput_2882)
40. (2Z)-2-hydroxypenta-2,4-dienoate + H2O => (S)-4-hydroxy-2-oxopentanoate (EC 4.2.1.80)
   enzyme: 2-oxopent-4-enoate hydratase, gene not recorded
   enzyme: 2-oxopent-4-enoate hydratase [Pseudomonas putida], encoded by xylJ (P23107), cmtF, todG
   enzyme: 2-oxopent-4-enoate hydratase [Escherichia coli], encoded by mhpD (b0350); cofactors: Mn2+; inhibited by oxalate; located in cytosol
   enzyme: 2-oxopent-4-enoate hydratase [Comamonas testosteroni], encoded by cnbE (Q38M38)
   enzyme: 2-oxopent-4-enoate hydratase, gene not recorded; cofactors: Mg2+; inhibited by Hg2+
   enzyme: 2-oxopent-4-enoate hydratase [Bordetella sp. 10d], encoded by ahdF
   follows step 35, 34
41. (S)-4-hydroxy-2-oxopentanoate <=> acetaldehyde + pyruvate (EC 4.1.3.39)
   enzyme: 4-hydroxy-2-oxovalerate aldolase, gene not recorded
   enzyme: 4-hydroxy-2-oxovalerate aldolase [Pseudomonas putida], encoded by todH (Pput_2873), xylK (P51019), cmtG
   enzyme: 4-hydroxy-2-oxovalerate aldolase [Pseudomonas sp. CF600], encoded by dmpG (P51016); activated by Mn2+ (allosteric); inhibited by Zn2+ (allosteric), NADH
   enzyme: 4-hydroxy-2-oxovalerate aldolase [Escherichia coli], encoded by mhpE (b0352); located in cytosol
42. acetaldehyde + coenzyme A + NAD+ <=> acetyl-CoA + NADH + H+ (EC 1.2.1.10)
   enzyme: acylating aldehyde dehydrogenase [Pseudomonas putida], encoded by todI (Q51949)
   enzyme: acetaldehyde dehydrogenase [Clostridium acetobutylicum], encoded by adhE (CA_P0162)
   enzyme: acetaldehyde dehydrogenase [Escherichia coli], encoded by adhE (b1241); cofactors: Fe2+; activated by a thiol, 3-pyridinecarboxaldehyde adenine dinucleotide, NAD+; inhibited by AMP (competitive), guaiacol, ADP-D-ribose, benzaldehyde (competitive), AMP; located in cytosol
   enzyme: acetaldehyde dehydrogenase (acetylating) [Salmonella enterica], encoded by eutE (STM2463)
   enzyme: acetaldehyde dehydrogenase (acetylating) [Escherichia coli], encoded by mhpF (b0351); inhibited by acetaldehyde (competitive); located in cytosol
   enzyme: acetaldehyde dehydrogenase [Chlamydomonas reinhardtii], encoded by ADH1 (A8JI07); located in chloroplast
   enzyme: acetaldehyde dehydrogenase [Escherichia coli], encoded by eutE (b2455); located in cytosol
   enzyme: acetaldehyde dehydrogenase, gene not recorded
   enzyme: aldehyde dehydrogenase, gene not recorded
   enzyme: acetaldehyde dehydrogenase (acylating) [Pseudomonas sp. CF600], encoded by dmpF (Q52060)
   enzyme: acetaldehyde dehydrogenase (acetylating) [Bilophila wadsworthia], encoded by adhE (HMPREF0179_00640)
   enzyme: acetaldehyde dehydrogenase [Pseudomonas putida], encoded by cmtH

Genes (117): nbzAb, nbzAd, nbzAc, tecA2, tecA1, tecA3, tecA4, ndoA, ndoC, ndoB, ndoR, nbzAa, nahAa, nahAb, nahAc, nahAd, nahB, nahC, nahD, nahE, nahF, nahW, nahG, salA, mdlA, mdlB, mdlC, ntnC, xylC, BALDH, AAO4, mdlD, xylY, xylX, xylZ, benC, benA, benB, xylL, benD, IDO1, TDO2, BNA2, acmG, kynA, Afmid, acmF, BNA3, kynB, Kynu, kyn, KYNU, andAa, andAb, andAd, andAc, antB, antA, antC, xylE, HFD1, pchA, pobA, bmp12, quiA, GOX0437, aroD, ARO1, quiB, AT3G06350, aroQ, qsuC, aroC, asbF, qsuB, quiC, qa-4, praA, praH, xylG, praB, praC, cnbG, xylH, cnbF, xylI, praD, nbaG, amnE, xylF, todA, todB, todC1, todC2, todD, tbuE, todE, tomB, todF, xylJ, mhpD, cnbE, cmtF, todG, ahdF, todH, dmpG, xylK, mhpE, cmtG, todI, adhE, eutE, mhpF, ADH1, dmpF, cmtH

This is the pathway superpathway of aromatic compound degradation via 2-hydroxypentadienoate

Identifier: PWY-6954
Pathway class: Aromatic Compound Degradation
Sub-pathways: 4-hydroxymandelate degradation; catechol degradation to 2-hydroxypentadienoate I; mandelate degradation I; benzoate degradation I (aerobic); 2-hydroxypenta-2,4-dienoate degradation; catechol degradation to 2-hydroxypentadienoate II; naphthalene degradation (aerobic); protocatechuate degradation III (para-cleavage pathway); quinate degradation I; shikimate degradation I; toluene degradation to 2-hydroxypentadienoate (via toluene-cis-diol); L-tryptophan degradation I (via anthranilate)
Expected taxonomic range: Bacteria
Key reactions: shikimate dehydrogenase; (S)-mandelate dehydrogenase; toluene 1,2-dioxygenase; naphthalene 1,2-dioxygenase; benzoate,NADH:oxygen oxidoreductase (1,2-hydroxylating); (S)-2-hydroxy-2-phenylacetate:acceptor 2-oxidoreductase
